Reaction: (20S)-hydroxypregn-4-en-3-one (MNXM1368190) + NAD(P) (MNXM137) = NAD(P)H (MNXM162231) + progesterone (MNXM730474)
Not balanced or not checked.
Compounds:
- (20S)-hydroxypregn-4-en-3-one (MNXM1368190; chebi:28453), C21H32O2, charge 0, SMILES C[C@H](O)[C@H]1CC[C@H]2[C@@H]3CCC4=CC(=O)CC[C@]4(C)[C@H]3CC[C@]12C
- NAD(P) (MNXM137; metacycM:NAD-P-OR-NOP), C21H25N7O14P2*, charge -1, SMILES [*]O[C@@H]1[C@H](O)[C@@H](COP(=O)([O-])OP(=O)([O-])OC[C@H]2O[C@@H]([N+]3=CC=CC(C(N)=O)=C3)[C@H](O)[C@@H]2O)O[C@H]1N1C=NC2=C(N)N=CN=C21
- NAD(P)H (MNXM162231; metacycM:NADH-P-OR-NOP), C21H26N7O14P2*, charge -2, SMILES [*]O[C@@H]1[C@H](O)[C@@H](COP(=O)([O-])OP(=O)([O-])OC[C@H]2O[C@@H](N3C=CCC(C(N)=O)=C3)[C@H](O)[C@@H]2O)O[C@H]1N1C=NC2=C1N=CN=C2N
- progesterone (MNXM730474; chebi:17026), C21H30O2, charge 0, SMILES CC(=O)[C@H]1CC[C@H]2[C@@H]3CCC4=CC(=O)CC[C@]4(C)[C@H]3CC[C@]12C

The same reaction in each source database:
- MetaCyc: 20alpha-dihydroprogesterone + NAD(P)+ <= progesterone + NAD(P)H + H+

Names: 20alpha-hydroxysteroid dehydrogenase
EC numbers: 1.1.1.149 (20alpha-hydroxysteroid dehydrogenase)
Source identifiers: MetaCyc RXN-21985
MetaNetX MNXR193586
